Reaction: 5,12,18R-TriHEPE (MNXM166517) = H(+) (MNXM1) + 5,6-epoxy,18R-HEPE (MNXM739726) + H2O (WATER)
Mass and charge balanced.
Compounds:
- 5,12,18R-TriHEPE (MNXM166517; chebi:175486), C20H30O5, charge 0, SMILES CC[C@@H](O)/C=C/C=C\C[C@H](O)/C=C/C=C\C=C\[C@H](O)CCCC(=O)O
- H(+) (MNXM1; mnx:PROTON), H, charge 1, SMILES [H+]
- 5,6-epoxy,18R-HEPE (MNXM739726; biggM:CE7110), C20H27O4, charge -1, SMILES CCC(O)/C=C/C=C\C/C=C/C=C/C=C/C1OC1CCCC(=O)[O-]
- H2O (WATER; mnx:WATER), H2O, charge 0, SMILES [H]O[H]

The same reaction in each source database:
- BiGG: 5,12,18R-TriHEPE = H2O H2O + 5,6-epoxy,18R-HEPE
- VMH: Water + 5,6-epoxy,18R-HEPE => 5,12,18R-TriHEPE

Names: RE3499

Source identifiers: BiGG RE3499C, VMH RE3499C
MetaNetX MNXR143348
